myricetin 3-O-beta-D-glucoside + UDP-alpha-D-glucose = myricetin 3-O-beta-D-glucosyl-(1->2)-beta-D-glucoside + UDP + H(+)
Rhea reaction RHEA:61172

Left side:
- myricetin 3-O-beta-D-glucoside [myricetin 3-O-β-D-glucopyranoside(1−)]: CHEBI:144444; formula C21H19O13, charge -1; SMILES O=c1c(O[C@@H]2O[C@H](CO)[C@@H](O)[C@H](O)[C@H]2O)c(-c2cc(O)c(O)c(O)c2)oc2cc([O-])cc(O)c12
- UDP-alpha-D-glucose [UDP-α-D-glucose(2−)]: CHEBI:58885; formula C15H22N2O17P2, charge -2; SMILES O=c1ccn([C@@H]2O[C@H](COP(=O)([O-])OP(=O)([O-])O[C@H]3O[C@H](CO)[C@@H](O)[C@H](O)[C@H]3O)[C@@H](O)[C@H]2O)c(=O)[nH]1
Right side:
- myricetin 3-O-beta-D-glucosyl-(1->2)-beta-D-glucoside [myricetin 3-O-β-D-glucosyl-(1→2)-β-D-glucoside(1−)]: CHEBI:144439; formula C27H29O18, charge -1; SMILES O=c1c(O[C@@H]2O[C@H](CO)[C@@H](O)[C@H](O)[C@H]2O[C@@H]2O[C@H](CO)[C@@H](O)[C@H](O)[C@H]2O)c(-c2cc(O)c(O)c(O)c2)oc2cc([O-])cc(O)c12
- UDP [UDP(3−)]: CHEBI:58223; formula C9H11N2O12P2, charge -3; SMILES O=c1ccn([C@@H]2O[C@H](COP(=O)([O-])OP(=O)([O-])[O-])[C@@H](O)[C@H]2O)c(=O)[nH]1
- H(+) [hydron]: CHEBI:15378; formula H, charge 1; SMILES [H+]
Reaction SMILES (left to right): O=C1C(O[C@@H]2O[C@H](CO)[C@@H](O)[C@H](O)[C@H]2O)=C(C2=CC(O)=C(O)C(O)=C2)OC2=C1C(O)=CC([O-])=C2.O=C1C=CN([C@@H]2O[C@H](COP(=O)([O-])OP(=O)([O-])O[C@H]3O[C@H](CO)[C@@H](O)[C@H](O)[C@H]3O)[C@@H](O)[C@H]2O)C(=O)N1>>O=C1C(O[C@@H]2O[C@H](CO)[C@@H](O)[C@H](O)[C@H]2O[C@@H]2O[C@H](CO)[C@@H](O)[C@H](O)[C@H]2O)=C(C2=CC(O)=C(O)C(O)=C2)OC2=C1C(O)=CC([O-])=C2.O=C1C=CN([C@@H]2O[C@H](COP(=O)([O-])OP(=O)([O-])[O-])[C@@H](O)[C@H]2O)C(=O)N1.[H+]
Status: approved, chemically balanced.

Literature: PMID:29967287
